A lipid-related gene of Arabidopsis thaliana (LIPID MAPS Proteome Database).

EC Number: 2.7.8.-
Summary: Inositol phosphorylceramide synthase
Function: Catalyzes the transfer of the phosphorylinositol group from phosphatidylinositol (PI) to phytoceramide, an essential step in sphingolipid biosynthesis. {ECO:0000269 PubMed:20309609}.
Similarity: Belongs to the sphingomyelin synthase family. {ECO:0000305}.
Subcellular Location: Membrane {ECO:0000305}; Multi-pass membrane protein {ECO:0000305}.
Tissue Specificity: Expressed at low levels in roots, leaves, stems, flowers and siliques. {ECO:0000269 PubMed:20309609}.
BioCyc pathways: sphingolipid biosynthesis (plants)
GO function: inositol phosphoceramide synthase activity (IDA)
GO process: sphingolipid biosynthetic process (IDA)
GO component: integral component of membrane (IEA)
Domains: Sphingomyelin synthase-like domain

The entry described above is AtIPCS1, phosphatidylinositol:ceramide inositolphosphotransferase 1 (Arabidopsis thaliana).